Candidate Homo sapiens genes, from OCR of the figure and alias matching: TREX1, PQBP1, G3BP1, ZCCHC3, CGAS, CASP5, CASP1, CASP4, CASP3

Caption: cGAS activation is positively and negatively regulated by various mechanisms in cells. cGAS is localized in not only in cytosol but also in the nucleus and on the plasma membrane, which restricts the access to the cytosolic DNA. cGAS reactivity to the chromosomal DNA is restricted in the nucleus. cGAS tethering to the acidic patch of nucleosomes and BAF binding to DNA prevents cGAS from binding DNA. Besides these mechanisms restricting cGAS accessibility to DNA, cGAS is hyperphosphorylated at its N-terminal region and catalytic activity is attenuated. Post-translational modification such as K27-linked polyubiquitination, monoubiquitination, Neddylation, and SUMOylation positively regulate cGAS activity, whereas K48-linked polyubiquitination, acetylation, and Caspase-mediated cleavage of cGAS negatively regulate the activity. Moreover, cofactor proteins including PQBP1, G3BP1, and ZCCHC3 promote DNA binding, oligomerization, and phase separation of cGAS. Phase separation-induced condensates restricts TREX1-mediated degradation of DNA and therefore accelerate cGAMP synthesis.
Paper: Control of innate immunity by the cGAS-STING pathway. Kenta Mosallanejad, et al. Immunol Cell Biol. ;100(6):409-423. PMC9250635, F2
Pathway figure: CGAS activity in cells
